A drug

Properties
* Component: Dexamethasone, Neomycin sulfate, Polymyxin B sulfate

Efficacy
* Anti-infective (topical)

This drug is Dexamethasone, neomycin sulfate and polymyxin B sulfate.
KEGG drug D11177
Also called: Dexasporin (TN); Maxitrol (TN)

Products
* NEO/POLY-B/DEX OPHTH OINT (Direct_Rx), NEOMYCIN AND POLYMYXIN B SULFATES AND DEXAMETHASONE (A-S Medication Solutions), NEOMYCIN AND POLYMYXIN B SULFATES AND DEXAMETHASONE (A-S Medication Solutions), NEOMYCIN AND POLYMYXIN B SULFATES AND DEXAMETHASONE (Advanced Rx Pharmacy of Tennessee), NEOMYCIN AND POLYMYXIN B SULFATES AND DEXAMETHASONE (Bausch & Lomb Incorporated), NEOMYCIN AND POLYMYXIN B SULFATES AND DEXAMETHASONE (NuCare Pharmaceuticals), NEOMYCIN AND POLYMYXIN B SULFATES AND DEXAMETHASONE (NuCare Pharmaceuticals), NEOMYCIN AND POLYMYXIN B SULFATES AND DEXAMETHASONE (Padagis US LLC), NEOMYCIN AND POLYMYXIN B SULFATES AND DEXAMETHASONE (Preferred Pharmaceuticals), NEOMYCIN AND POLYMYXIN B SULFATES AND DEXAMETHASONE (Proficient Rx LP), NEOMYCIN AND POLYMYXIN B SULFATES AND DEXAMETHASONE (Proficient Rx LP), NEOMYCIN AND POLYMYXIN B SULFATES AND DEXAMETHASONE (Proficient Rx LP), NEOMYCIN AND POLYMYXIN B SULFATES AND DEXAMETHASONE (RedPharm Drug), NEOMYCIN AND POLYMYXIN B SULFATES AND DEXAMETHASONE (Redpharm Drug), NEOMYCIN AND POLYMYXIN B SULFATES AND DEXAMETHASONE (Sandoz), NEOMYCIN AND POLYMYXIN B SULFATES AND DEXAMETHASONE (Sandoz), NEOMYCIN POLYMYXIN B SULFATES AND DEXAMETHASONE (A-S Medication Solutions), NEOMYCIN POLYMYXIN B SULFATES AND DEXAMETHASONE (Bausch & Lomb Incorporated), NEOMYCIN POLYMYXIN B SULFATES AND DEXAMETHASONE (DirectRx), NEOMYCIN POLYMYXIN B SULFATES AND DEXAMETHASONE (NuCare Pharmaceuticals), NEOMYCIN POLYMYXIN B SULFATES AND DEXAMETHASONE (Preferred Pharmaceuticals), NEOMYCIN POLYMYXIN B SULFATES AND DEXAMETHASONE (Proficient Rx LP), NEOMYCIN SULFATE, POLYMYXIN B SULFATE AND DEXAMETHASONE (Nordic Pharma)

Classification
* USP drug classification > Ophthalmic Agents > Ophthalmic Agents, Combinations > Dexamethasone/ Neomycin Sulfate/ Polymyxin B Sulfate

Comment
* Product: D11177<US>

Cross-references
* CAS: 78666-15-6
* PubChem: 376219101
